OptFlux repository model AraGEM: Nitrogen metabolism (precursor for arginine)
Organism: Arabidopsis thaliana
1 reaction.

- ATP_c + Carbamate → ADP_c + Carbamoyl phosphate in the cytosol. ATP:carbamate phosphotransferase (EC 2.7.2.2), no gene assigned.